Reaction: Precorrin 2 + Co(2+) = Cobalt-sirohydrochlorin
Not balanced or not checked.
Compounds:
- Precorrin 2 (MNXM1372007; seedM:cpd01620), C42H40N4O16, charge -8, SMILES C[C@@]1(CC(=O)[O-])C2=NC(=CC3=N/C(=C\C4=C(CC(=O)[O-])C(CCC(=O)[O-])=C(CC5=C(CCC(=O)[O-])C(CC(=O)[O-])=C(C2)N5)N4)[C@@H](CCC(=O)[O-])[C@]3(C)CC(=O)[O-])[C@H]1CCC(=O)[O-]
- Co(2+) (MNXM90960; chebi:48828), Co, charge 2, SMILES [Co+2]
- Cobalt-sirohydrochlorin (MNXM47447; keggC:C11538), C42H44CoN4O16, charge 0, SMILES C[C@@]1(CC(=O)O)/C2=C/C3=C(CC(=O)O)C(CCC(=O)O)=C4/C=C5\N=C(/C=C6/[C@@H](CCC(=O)O)[C@](C)(CC(=O)O)/C(=C/C(=N2)[C@H]1CCC(=O)O)N6[Co]N43)C(CC(=O)O)=C5CCC(=O)O

The same reaction in each source database:
- ModelSEED: Co2+ + Precorrin 2 = 5 H+ + Cobalt-precorrin 2

Names: precorrin-2 cobaltochelatase; RXN-8759.c; sirohydrochlorin cobaltochelatase
EC numbers: 4.99.1.3 (sirohydrochlorin cobaltochelatase)
Source identifiers: ModelSEED rxn10600
MetaNetX MNXR153407
